Organism: Scheffersomyces stipitis (strain ATCC 58785 / CBS 6054 / NBRC 10063 / NRRL Y-11545) (Yeast) (Pichia stipitis)

Member: tRNA (guanine-N(7)-)-methyltransferase, gene TRM8, UniProt A3LS77, EC 2.1.1.33
  guanosine(46) in tRNA + S-adenosyl-L-methionine = N(7)-methylguanosine(46) in tRNA + S-adenosyl-L-homocysteine [RHEA:42708]
  Location: Nucleus
  Evidence for the pathway: by sequence model
Member: tRNA (guanine-N(7)-)-methyltransferase non-catalytic subunit TRM82, gene TRM82, UniProt A3LPG0
  Location: Nucleus
  Function: Required for the formation of N(7)-methylguanine at position 46 (m7G46) in tRNA. In the complex, it is required to stabilize and induce conformational changes of the catalytic subunit.
  Evidence for the pathway: by sequence model

Pathway: N(7)-methylguanine-tRNA biosynthesis (trna modification) in Scheffersomyces stipitis (strain ATCC 58785 / CBS 6054 / NBRC 10063 / NRRL Y-11545) (Yeast) (Pichia stipitis).
